Possible Homo sapiens genes, matched automatically to the figure's text: FZD6, FZD1, CTNNB1, PRICKLE1, VANGL2

Caption: WNT pathway molecules and their involvement in chemoresistance in NB. For detailed, information please see text.
Paper: WNT Signaling in Neuroblastoma. Juergen Becker, et al. Cancers (Basel). 2019 Jul;11(7):1013. PMC6679057, F2
Pathway figure: WNT pathway molecules and their involvement in chemoresistance in NB
